RHEA:52080: 12-octadecanoyloxy-octadecanoate + H2O = 12-hydroxyoctadecanoate + octadecanoate + H(+)

Left side:
- 12-octadecanoyloxy-octadecanoate [12-(octadecanoyloxy)octadecanoate]: CHEBI:136330; formula C36H69O4, charge -1; SMILES CCCCCCCCCCCCCCCCCC(=O)OC(CCCCCC)CCCCCCCCCCC(=O)[O-]
- H2O [water]: CHEBI:15377; formula H2O, charge 0; SMILES O
Right side:
- 12-hydroxyoctadecanoate: CHEBI:84201; formula C18H35O3, charge -1; SMILES CCCCCCC(O)CCCCCCCCCCC(=O)[O-]
- octadecanoate: CHEBI:25629; formula C18H35O2, charge -1; SMILES CCCCCCCCCCCCCCCCCC(=O)[O-]
- H(+) [hydron]: CHEBI:15378; formula H, charge 1; SMILES [H+]
Reaction SMILES (left to right): CCCCCCCCCCCCCCCCCC(=O)OC(CCCCCC)CCCCCCCCCCC(=O)[O-].[H]O[H]>>CCCCCCC(O)CCCCCCCCCCC(=O)[O-].CCCCCCCCCCCCCCCCCC(=O)[O-].[H+]
Status: approved, chemically balanced.
Gene Ontology function: GO:0120573 FAHFA hydrolase activity

Enzymes curated in Swiss-Prot (10 proteins, 5 organisms):
- Homo sapiens (Human): CEL, Bile salt-activated lipase (P19835; physiological direction left-to-right; by similarity); ADTRP, Androgen-dependent TFPI-regulating protein (Q96IZ2; physiological direction left-to-right; experimental; PMID:27018888); AIG1, Androgen-induced gene 1 protein (Q9NVV5; physiological direction left-to-right; experimental; PMID:27018888)
- Mus musculus (Mouse): Cel, Bile salt-activated lipase (Q64285; physiological direction left-to-right; experimental; PMID:27509211); Adtrp, Androgen-dependent TFPI-regulating protein (Q8C138; physiological direction left-to-right; by similarity); Aig1, Androgen-induced gene 1 protein (Q9D8B1; physiological direction left-to-right; by similarity)
- Bos taurus (Bovine): CEL, Bile salt-activated lipase (P30122; physiological direction left-to-right; by similarity)
- Mesocricetus auratus (Golden hamster): ADTRP, Androgen-dependent TFPI-regulating protein (Q60534; physiological direction left-to-right; by similarity)
- Rattus norvegicus (Rat): Cel, Bile salt-activated lipase (P07882; physiological direction left-to-right; by similarity); Adtrp, Androgen-dependent TFPI-regulating protein (Q5M828; physiological direction left-to-right; by similarity)

Literature: PMID:27018888, PMID:27509211
